# (deoxy)adenylate kinase
EC 2.7.4.11
Class: Transferases > Transferring phosphorus-containing groups > Phosphotransferases with a phosphate group as acceptor
Systematic name: ATP:(d)AMP phosphotransferase

[Reaction]
  ATP + dAMP = ADP + dADP

[Reactions in KEGG]
  ATP + dAMP <=> ADP + dADP (R01547)

[Substrates]
  ATP; dAMP

[Products]
  ADP; dADP

[Pathways]
  Purine metabolism (map00230)
  Metabolic pathways (map01100)

[Comment]
  AMP can also act as acceptor.

[History]
  EC 2.7.4.11 created 1972

[References]
  Griffith TJ and Helleiner CW. The partial purification of deoxynucleoside monophosphate kinases from L cells. Biochim Biophys Acta 108:114-24 (1965) PMID:5862227
